MNXR102645: phthiodolone synthesis

Reaction: CO2 (MNXM13) + Phthiodolone (MNXM7676) = Phthiocerol precursor (MNXM5898)
Not balanced or not checked.
Compounds:
- CO2 (MNXM13; chebi:16526), CO2, charge 0, SMILES O=C=O
- Phthiodolone (MNXM7676; biggM:phthdl)
- Phthiocerol precursor (MNXM5898; biggM:prephth)

The same reaction in each source database:
- BiGG PHTHDLS: CO2 CO2 + Phthiodolone = H+ + Phthiocerol precursor
- ModelSEED rxn10762 (phthiodolone synthesis; PHTHDLS): H+ + phthiocerol precursor = CO2 + phthiodolone
